Irbesartan Action Pathway (SMP0000161, PW000281)

Organism: Homo sapiens
Category: Metabolite Pathway / Drug Action

Reactions and transport:
1. Transport: Angiotensin-converting enzyme (ACE) => Angiotensin-converting enzyme (ACE)
2. Transport: Angiotensinogen (AGT) => Angiotensinogen (AGT)
3. Angiotensinogen (AGT) => Unknown + Angiotensin I; catalysed by Renin (REN); EC 3.4.23.15
4. Angiotensin I => Angiotensin II; catalysed by Angiotensin-converting enzyme (ACE)
5. Transport: Renin (REN) => Renin (REN)

Regulation:
Inhibition (-): Type-1 angiotensin II receptor (AGTR1) [Cell Membrane]; Irbesartan inhibition of Type-1 angiotensin II receptor; Irbesartan [Cell Membrane]
Angiotensin II activates (+) [Gαq:Guanosine diphosphate:Gβγ:Type-1 angiotensin II receptor]

Linked pathways:
Irbesartan inhibition of Type-1 angiotensin II receptor

Proteins:
Gβ (GNB1, P62873); Angiotensinogen (AGT, P01019); Angiotensin-converting enzyme (ACE, P12821); Renin (REN, P00797); Guanine nucleotide-binding protein G(q) subunit alpha (GNAQ, P50148); Gγ (GNG2, P59768); Type-1 angiotensin II receptor (AGTR1, P30556)

Metabolites:
Angiotensin I; Angiotensin II; Guanosine diphosphate; Irbesartan

Description:
Irbesartan (also named Avapro) is an antagonist of angiotensin II receptor blockers (ARBs). Irbesartan competes with angiotensin II to bind type-1 angiotensin II receptor (AT1) in many tissues (e.g. vascular smooth muscle, the adrenal glands, etc.) to prevent increasing sodium, water reabsorption and peripheral resistance (that will lead to increasing blood pressure) via aldosterone secretion that is caused by angiotensin II. Therefore, action of irbesartan binding to AT1 will result in decreasing blood pressure. For more information on the effects of aldosterone on electrolyte and water excretion, refer to the description of the \spironolactone\:http://pathman.smpdb.ca/pathways/SMP00134/pathway or \triamterene\:http://pathman.smpdb.ca/pathways/SMP00132/pathway pathway, which describes the mechanism of direct aldosterone antagonists. Irbesartan is an effective agent for reducing blood pressure and may be used to treat essential hypertension and heart failure.

References:
PMID 1378723, PMID 1543512, PMID 1567413, PMID 19078957, PMID 22307269, PMID 8825633, PMID 27108799, PMID 3095147, PMID 16710414, PMID 10833460, PMID 17974005